V-type proton ATPase subunit d _ (VMA6, YLR447C, UniProt P32366); also called V-ATPase subunit d, V-ATPase 39 kDa subunit, V-ATPase subunit M39, Vacuolar proton pump subunit d

Organism: Saccharomyces cerevisiae S288C
Location: Vacuole membrane; Peripheral membrane protein
General function: Energy production and conversion
Specific function: Vacuolar ATPase is responsible for acidifying a variety of intracellular compartments in eukaryotic cells. The active enzyme consists of a catalytic V1 domain attached to an integral membrane V0 proton pore complex. This subunit is a non-integral membrane component of the membrane pore domain and is required for proper assembly of the V0 sector. Might be involved in the regulated assembly of V1 subunits onto the membrane sector or alternatively may prevent the passage of protons through V0 pores

Gene Ontology
Component: macromolecular complex; protein complex; proton-transporting two-sector ATPase complex, proton-transporting domain; proton-transporting V-type ATPase, V0 domain
Function: cation transmembrane transporter activity; inorganic cation transmembrane transporter activity; monovalent inorganic cation transmembrane transporter activity; hydrogen ion transmembrane transporter activity; transporter activity; transmembrane transporter activity; substrate-specific transmembrane transporter activity; ion transmembrane transporter activity
Process: nitrogen compound metabolic process; cellular nitrogen compound metabolic process; nucleobase, nucleoside, nucleotide and nucleic acid metabolic process; nucleobase, nucleoside and nucleotide metabolic process; nucleoside phosphate metabolic process; nucleotide metabolic process; purine nucleotide metabolic process; metabolic process; purine nucleotide biosynthetic process; purine nucleoside triphosphate biosynthetic process; purine ribonucleoside triphosphate biosynthetic process; ATP biosynthetic process; ATP synthesis coupled proton transport

References
PMID 8509410, PMID 9169871, PMID 14562095, PMID 14562106